3-dehydroquinate synthase (gene AROB, UniProt Q6G1H4, HMDBP12956); also called DHQS

Organism: Bartonella quintana str. Toulouse
EC: 4.2.3.4
Specific function: Catalyzes the conversion of 3-deoxy-D-arabino-heptulosonate 7-phosphate (DAHP) to dehydroquinate (DHQ).
Domains: DHQ_synthase (PF01761)

Pathways
Biosynthesis of amino acids (map01230); Biosynthesis of secondary metabolites (map01110); chorismate biosynthesis; Phenylalanine, tyrosine and tryptophan biosynthesis (map00400)

Associated metabolites
D-Erythrose

Gene Ontology
Biological process: cellular amino acid biosynthetic process; aromatic amino acid family biosynthetic process; chorismate biosynthetic process
Cellular component: cytoplasm
Molecular function: nucleotide binding; metal ion binding; 3-dehydroquinate synthase activity

References
PMID 15210978